Bacillus subtilis 168: enzymatic reactions outside pathways, EC 5.99

Source: BsubCyc

Reactions:
- a double stranded DNA + ATP <=> a negatively supercoiled DNA + ADP + phosphate (EC 5.99.1.3; 5.99.1.3-RXN)
   enzyme: DNA gyrase, encoded by gyrB (BSU00060) + gyrA (BSU00070); evidence: experimental, PMID 21817063
- a negatively supercoiled DNA <=> a relaxed DNA (EC 5.99.1.2; 5.99.1.2-RXN)
   enzyme: DNA topoisomerase I, encoded by topA (BSU16120)
   enzyme: DNA topoisomerase III, encoded by topB (BSU04260)
